Temazepam
Homo sapiens, Comparative Toxicogenomics Database, MeSH D013693

Interactions in context:
- Temazepam promotes the reaction [CYP3A4 protein results in increased oxidation of 7-benzyloxy-4-trifluoromethylcoumarin] (PMID 19299527)
